EC 3.4.21.107: peptidase Do (BRENDA) (part 2 of 5)
Reaction: acts on substrates that are at least partially unfolded. The cleavage site P1 residue is normally between a pair of hydrophobic residues, such as Val-/-Val
Subunits in Escherichia coli: decamer (10 * 54000, SDS-PAGE, enzyme exists in 3 different forms: pentamer, hexamer and decamer) [Swamy 1983]; hexamer (6 * 54000, SDS-PAGE, enzyme exists in 3 different forms: pentamer, hexamer and decamer) [Swamy 1983]; pentamer (5 * 54000, SDS-PAGE, enzyme exists in 3 different forms: pentamer, hexamer and decamer) [Swamy 1983]; hexamer (6 * 44000, gel filtration, SDS-PAGE) [Skorko-Glonek 2003]; dodecamer (12 * 50000, SDS-PAGE, enzyme can exist in two oligomeric forms which are interconvertible) [Kolmar 1996]; hexamer (6 * 50000, SDS-PAGE, enzyme can exist in two oligomeric forms which are interconvertible) [Kolmar 1996]; dodecamer (consists of two stacks of hexameric rings, SDS-PAGE, cross-linking experiments) [Kim 1999]; hexamer (two trimeric rings for a functional DegP hexamer) [Clausen 2002]; oligomer (largest complexes are dodecamers, probably formed by dimerization of trimers, gel filtration experiments) [Pallen 1997]; heptamer (7 * 46000, mass spectroscopy) [Sassoon 1999]; hexamer (6 * 46000, mass spectroscopy) [Sassoon 1999]; hexamer (formed by staggered association of trimeric rings) [Krojer 2002]; hexamer (two trimers for a hexameric structure by staggered association) [Day 2002]; hexamer (crystal structures suggest that HtrA proteins differ in their molecular architecture, ranging from trimers with surface-accessible active sites to hexamers) [Krojer 2008]; multimer (gel filtration shows three DegP oligomers, namely the 6-mer (DegP6), the 12-mer (DegP12) and the 24-mer (DegP24), of which the two larger particles had additional proteins bound. Binding of misfolded proteins transforms hexameric DegP into large, catalytically active 12-meric and 24-meric multimers. A structural analysis of these particles reveal that DegP represents a protein packaging device whose central compartment is adaptable to the size and concentration of substrate. Moreover, the inner cavity serves antagonistic functions) [Krojer 2008]; trimer (crystal structures suggest that HtrA proteins differ in their molecular architecture, ranging from trimers with surface-accessible active sites to hexamers) [Krojer 2008]; multimer (DegP activates its chaperone and protease functions via formation of large cage-like 12- and 24-mers after binding to substrate proteins. Cryo-electron microscopic and biochemical studies reveal that both oligomers are consistently assembled by blocks of DegP trimers, via pairwise PDZ1-PDZ2 interactions between neighboring trimers. Such interactions simultaneously eliminate the inhibitory effects of the PDZ2 domain. Additionally, both DegP oligomers are also observed in extracts of Escherichia. coli cells, strongly implicating their physiological importance) [Jiang 2008]
Subunits in Escherichia coli: trimer [Sobiecka-Szkatula 2010]; hexamer (purified wild type DegP exists mainly as hexamers (dimers of trimers) in solution) [Shen 2009]; hexamer [Meltzer 2009]; tetracosamer [Meltzer 2009]; oligomer (DegP protease chaperone system is regulated by oligomer conversion from the resting hexamer into the catalytically active 12mer and 24mer that capture and digest misfolded proteins) [Clausen 2011]; oligomer (x * about 50000, SDS-PAGE. In the absence of substrate, DegP oligomerizes as a hexameric cage but in its presence DegP reorganizes into active 12- and 24-mer cages. The size of the substrate molecule is the main factor conditioning the oligomeric state adopted by the enzyme, while ther factors such as temperature, do not influence the oligomeric state) [Iwanczyk 2011]
Molecular weight in Escherichia coli: 54000 Da (10 * 54000, SDS-PAGE, enzyme exists in 3 different forms: pentamer, hexamer and decamer) [Swamy 1983]; 54000 Da (5 * 54000, SDS-PAGE, enzyme exists in 3 different forms: pentamer, hexamer and decamer) [Swamy 1983]; 54000 Da (6 * 54000, SDS-PAGE, enzyme exists in 3 different forms: pentamer, hexamer and decamer) [Swamy 1983]; 300000 Da (gel filtration, 2 forms: 300000 Da and 500000 Da) [Swamy 1983]; 500000 Da (gel filtration, 2 forms: 300000 Da and 500000 Da) [Swamy 1983]; 44000 Da (6 * 44000, gel filtration, SDS-PAGE) [Skorko-Glonek 2003]; 200000 Da (above, gel filtration) [Skorko-Glonek 2003]; 51000 Da (precursor protein, SDS-PAGE) [Skorko-Glonek 1995a]; 50000 Da (SDS-PAGE) [Strauch 1989]; 48000 Da (SDS-PAGE) [Lipinska 1990]; 50000 Da (12 * 50000, SDS-PAGE, enzyme can exist in two oligomeric forms which are interconvertible) [Kolmar 1996]; 50000 Da (6 * 50000, SDS-PAGE, enzyme can exist in two oligomeric forms which are interconvertible) [Kolmar 1996]; 300000 Da (gel filtration, hexameric form) [Kolmar 1996]; 46000 Da (6 * 46000, mass spectroscopy) [Sassoon 1999]; 46000 Da (7 * 46000, mass spectroscopy) [Sassoon 1999]; 274000 Da (sedimentation analysis) [Sassoon 1999]; 281000 Da (hexameric form, gel filtration) [Sassoon 1999]; 328000 Da (heptameric form, gel filtration) [Sassoon 1999]
pH optimum in Escherichia coli: 8 (activation assay at) [Meltzer 2008]; 8 (assay at) [Skorko-Glonek 2008]; 7.6 (protease assay) [Jiang 2008]
pH range in Escherichia coli: 4.8-10 (proteolytic activity is largely independent of the pH) [Lipinska 1990]
Temperature optimum in Escherichia coli: 55 °C [Skorko-Glonek 1995b, Kim 1999, Pallen 1997]; 20 °C (reduced alkaline phosphatase is efficiently degraded at 20°C, both in vivo and in vitro. The cleavage is most efficient in the case of a C57A/C69A mutant, lacking its internal SS bond) [Skorko-Glonek 2008]; 42 °C (substrate-binding using mutant S210A and protease assay) [Jiang 2008]
Temperature range in Escherichia coli: 30-42 °C (enzyme activity is constant within this temperature range) [Cavard 1995]; 37-55 °C (activity rapidly increases with temperature) [Skorko-Glonek 1995b]; 20-30 °C (almost no activity below 20°C, activity rapidly increases above 30°C) [Clausen 2002]; 37-45 °C (enzyme is more efficient at 45°C than at 37°C) [Laskowska 1996]; 37-45 °C (no change of cell density of wild type, cell density of the mutant rapidly falls, protease Do essential for the cell's survival at high temperatures) [Seol 1991]; 44 °C (at 44 °C function of DegP in mutant strain CLC198 can be complemented by HtrA2) [Zhang 2004]
Thermal stability in Escherichia coli: 45 °C (stable for at least 4 h) [Skorko-Glonek 1995b]; 50 °C (stable for at least 1.5 h) [Skorko-Glonek 1995b]; 55 °C (stable for at least 1 h) [Skorko-Glonek 1995b]; 55-75 °C (denaturation of the enzyme starts at 55°C and ends at 75°C) [Skorko-Glonek 1995b]; 60 °C (drastic decrease of activity within 5 min) [Skorko-Glonek 1995b]; interaction with phosphatidylgycerol leads to a remarkable decrease in the thermal stability [Skorko-Glonek 1997]; 20-45 °C (the proteolysis of casein at 20°C is negligible, then it increases in almost linear fashion up to 45°C. At the temperature range of 40-45°C, the activity is approximately 1.5fold higher than at 37°C) [Sobiecka-Szkatula 2009]
Stability in Escherichia coli: enzyme cleaves itself under reducing conditions in the presence of 2-mercaptoethanol or dithiothreitol [Skorko-Glonek 2003]; native enzyme undergoes slow self cleavage [Krojer 2002]
Crystal structure in Escherichia coli: vapor diffusion method [Krojer 2002]; crystal structure of the DegP24 multimer-outer membrane protein complex is solved by the single-wavelength anomalous dispersion method: The 24-mer of DegP forms a spherical shell with 432 symmetry. In the crystal structure of DegP24, eight trimers are located at the vertices of an octahedron that assembles a protein shell of about 31 A thickness enclosing a large internal cavity about 110 A in diameter [Krojer 2008]; a theoretical model of the three-dimensional structure of the LA loop as per the resting state of enzyme HtrA. hydrophobic interactions connect the LA loops of the hexamer and polar contacts between the LA', i.e. the LA loop on an opposite subunit, and L1 loops on opposite subunits. Disturbance of these interactions causes the stimulation of HtrA proteolytic activity. LA loops contribute to the preservation of the integrity of the HtrA oligomer and to the stability of the monomer [Figaj 2014]
Cloning in Escherichia coli: truncated variant lacking both PDZ domains [Sassoon 1999]; cloned into a Bluescript plasmid and overexpressed in Escherichia coli DH1, disrupted gene transformed to Escherichia coli Jc7623 [Seol 1991]; cloned into pET28a [Gupta 2004]; expressed in Escherichia coli as a His-tagged fusion protein [Skorko-Glonek 2008]; expressed as a C-terminal his-tagged fusion protein [Jiang 2008]
Purification in Escherichia coli: near homogeneity [Swamy 1983]; wild-type, S210A and H105R mutant [Skorko-Glonek 1995a]; 90% purity [Lipinska 1990]; 98% pure [Jones 2002]; wild-type, htrA22 and htrA63 mutant [Laskowska 1996]; using Ni-NTA chromatography [Skorko-Glonek 2008, Jiang 2008]
Application in Escherichia coli: biotechnology (htrA mutants show improved expression of envelope-associated proteins) [Pallen 1997]; medicine (htrA mutants can act as vaccines) [Pallen 1997]
Names used in Escherichia coli: HtrA [Skorko-Glonek 2003, Cavard 1995, Lipinska 1990, Skorko-Glonek 1997, Kim 1999, Laskowska 1996, Pallen 1997, Seol 1991, Forns 2005, Skorko-Glonek 2008, Krojer 2008, Sobiecka-Szkatula 2010, Sobiecka-Szkatula 2009, Shen 2009, Meltzer 2009, Clausen 2011, Iwanczyk 2011]; DegP protease (classification of proteases) [Cavard 1995]; DegP [Strauch 1989, Kolmar 1996, Jones 2002, Laskowska 1996, Pallen 1997, Sassoon 1999, Krojer 2002, Zhang 2004, Gupta 2004, Meltzer 2008, Skorko-Glonek 2008, Krojer 2008, Jiang 2008, Sobiecka-Szkatula 2010, Sobiecka-Szkatula 2009, Hauske 2009, Ono 2009, Shen 2009, Meltzer 2009, Clausen 2011, Iwanczyk 2011]; S01.273 (Merops ID) [Kolmar 1996]; HtrA heat shock protease [Skorko-Glonek 1995b]; HtrA (classification of proteases) [Clausen 2002]; Do [Laskowska 1996]; Do protease [Pallen 1997]; HtrA protease [Brøndsted 2005, Meltzer 2008]; protease do [Seol 1991, Iwanczyk 2011]; HtrA (DegP) protease [Forns 2005]; HtrA/DegP [Sebert 2005]; bacterial PQC factor [Meltzer 2008]; high temperature requirement A [Meltzer 2009]; high temperature requirement A protease [Clausen 2011]; DegS [deRegt 2015]

Protein in Homo sapiens: studied in [Clausen 2002, De Luca 2004, Grau 2006, Chien 2006, Gilicze 2007, Balakrishnan 2009, Narkiewicz 2009, Losonczy 2011, Andreoli 2009, Tang 2009, He 2010, An 2010, Chamberland 2009, Urano 2010, Chien 2009a, Huston 2010, Chien 2009b, Yang 2010, Beleford 2010, Shiga 2011, Campioni 2010, Clausen 2011]; HTRA1 (Q92743) [Tennstaedt 2012, Sanz Munoz 2018, Sun 2018, Poepsel 2015]; HTRA4 (P83105) (isoform HtrA4) [Kummari 2019]
Natural substrates and products in Homo sapiens: involved in the degradation of damaged proteins, involved in arthritis, cell growth, stress response, apoptosis and aging, possible tumor suppressor function [Clausen 2002]; Protein + H2O -> ? [Clausen 2002]; fibronectin + H2O -> fibronectin peptide fragments (HtrA is involved in cartilage catabolism) [Grau 2006]; HtrA1 plays a role in arthritic disease, within the context of arthritis pathology HtrA1 contributes to cartilage degradation, overview [Grau 2006]; HtrA1 expression is regulated by cisplatin and paclitaxel, and upregulation results in catalytic activation of HtrA1, overview, HtrA1 influences tumor response to chemotherapy by modulating hemotherapy-induced cytotoxicity, HtrA1 in ovarian and gastric cancers may contribute to in vivo chemoresistance, overview [Chien 2006]; ADAM9 + H2O -> ? (54% cleavage) [An 2010]; alpha2-macroglobulin + H2O -> ? (55% cleavage) [An 2010]; chloride intracellular channel protein 1 + H2O -> ? (51% cleavage) [An 2010]; clusterin + H2O -> ? (50% cleavage) [An 2010]; fascin + H2O -> ? (40% cleavage) [An 2010]; fibromodulin + H2O -> ? (90% cleavage) [An 2010]; HTRA1 does not cleave CFH protein, complement component C3 and complement component C3b [An 2010]; talin-1 + H2O -> ? (21% cleavage) [An 2010]; Vitronectin + H2O -> ? (54% cleavage) [An 2010]; aggrecan + H2O -> aggrecan fragments (the HtrA1-specific cleavage site is VQTV3562357TWPD within the interglobular domain of aggrecan) [Chamberland 2009]; alpha-tubulin + H2O -> ? [Chien 2009a, Chien 2009b]; beta-tubulin + H2O -> ? [Chien 2009a, Chien 2009b]; gamma-tubulin + H2O -> ? [Chien 2009a]; tuberous sclerosis complex 2 protein + H2O -> ? (specific substrate for HtrA1 which is cleaved both in vitro and in vivo) [Campioni 2010]; biglycan + H2O -> ? (substrate of isoforms HTRA1 and HTRA3) [Clausen 2011]; bone morphogenetic protein + H2O -> ? (substrate of isoform HTRA1) [Clausen 2011]; decorin + H2O -> ? (substrate of isoforms HTRA1 and HTRA3) [Clausen 2011]; Fibronectin + H2O -> ? (substrate of isoform HTRA1) [Clausen 2011]; HCLS1-associated X1 + H2O -> ? (substrate of isoform HTRA2) [Clausen 2011]; insulin growth factor-binding protein 5 + H2O -> ? (substrate of isoform HTRA1) [Clausen 2011]; HTRA1 interacts with presenilin 1 to cleave one product of gamma-secretase [Clausen 2011]; transforming growth factor-beta + H2O -> ? (substrate of isoform HTRA1) [Clausen 2011]
Substrates and products in Homo sapiens: biglycan + H2O -> ? [Grau 2006]; decorin + H2O -> decorin peptide fragments (a small leucine-rich proteoglycan) [Grau 2006]; fibronectin + H2O -> fibronectin peptide fragments [Grau 2006]; beta-casein + H2O -> ? [He 2010, Kummari 2019]; HTRA1 fails to cleave mature transforming growth factor-beta1 [Shiga 2011]; pro-transforming growth factor-beta1 + H2O -> mature transforming growth factor-beta1 + latency-associated peptide (product: latency-associated peptide is the N-terminal of pro-transforming growth factor-beta1) [Shiga 2011]; Fibronectin + H2O -> ? [Campioni 2010]; HtrA1 shows no activity towards tuberous sclerosis complex 1 protein and bovine serum albumin [Campioni 2010]; tau protein + H2O -> ? (enzyme degrades aggregated and fibrillar tau, a protein critically involved in various neurological disorders) [Tennstaedt 2012]; apolipoprotein-E + H2O -> ? [Sanz Munoz 2018]; protein tau + H2O -> ? [Poepsel 2015]
Metals and ions in Homo sapiens: NaCl (activates) [Grau 2006]
Activators (+) in Homo sapiens: both cisplatin and paclitaxel treatment upregulates HtrA1 expression resulting in limited autoproteolysis and activation of HtrA1, active HtrA1 induces cell death in a serine protease-dependent manner and activates caspase-3/7 activity, overview [Chien 2006]; CPII (cleavage of aggrecan by HtrA1 is strongly enhanced by HtrA1 agonists such as CPII, a C-terminal hexapeptide derived from the C-propeptide of procollagen IIalpha1) [Chamberland 2009]
Inhibitors (-) in Homo sapiens: HtrA1 inhibitor [Grau 2006]; no inhibition by Z-VAD-FMK, a broad-spectrum caspase inhibitor, nor dominant-negative caspase 9 [Chien 2006]; AEBSF [Chien 2009a]; not inhibited by benzyloxycarbonyl-VAD-fluoromethylketone [Chien 2009a]; DSRIWWV (native peptide ligand, binds to the domain with a moderately high affinity (Kd 1.9 microM). the peptide selectivity is changed by 1.4fold, 3.8fold, 7.0fold, and 2.1fold upon fluorination, chlorination, bromination, and iodization of the Trp-1 indole, respectively) [Sun 2018]; FGRWV (peptide ligand) [Sun 2018]; WTMFWV (peptide ligand) [Sun 2018]
IC50 in Homo sapiens: 0.00021 mM for HtrA1 inhibitor (pH 8.5, 37°C, recombinant enzyme) [Grau 2006]
kcat/KM in Homo sapiens: 12.3 mM-1 s-1 for beta-casein (pH 8.0, 37°C) [Kummari 2019]
Function in Homo sapiens: physiological function (HtrA1 is involved in the inhibition of tumor growth factor-beta signaling in endometrial tissues) [Narkiewicz 2009]; malfunction (stable knockdown of HtrA1 in SKOV-3 and TOV-21G cells results in resistance to anoikis due to enhanced activation of epidermal growth factor receptor/AKT pathway. Downregulation of HtrA1 significantly enhances the peritoneal dissemination of SKOV-3ip1 cells in nonobese diabetic/severe combined immunodeficient mice) [He 2010]; physiological function (HtrA1 protease activity is required for inhibition of epidermal growth factor receptor signaling) [He 2010]; malfunction (HTRA1 is involved in complement regulation and amyloid deposition in age-related macular degeneration pathogenesis) [An 2010]; physiological function (HtrA1 is a critical protease involved in proteoglycan turnover and cartilage degradation during degenerative joint disease) [Chamberland 2009]; physiological function (HtrA1 is implicated in trophoblast cell migration and invasion, tumor progression, chemotherapy-induced cytotoxicity, osteoarthritis, age-related macular degeneration, and pathogenesis of Alzheimer's disease) [Chien 2009a]; physiological function (HtrA1 modulates microtubule stability and cell motility. In vitro, purified HtrA1 promotes microtubule assembly) [Chien 2009b]; malfunction (cerebral autosomal recessive arteriopathy with subcortical infarcts and leukoencephalopathy-associated mutant HTRA1 decreases protease activity and fails to decrease transforming growth factor-beta family signaling) [Shiga 2011]; physiological function (HTRA1 decreases transforming growth factor-beta1 signaling triggered by pro-transforming growth factor-beta1 in the intracellular space) [Shiga 2011]; metabolism (one of the targets of HtrA1 activity during fetal development is the tuberous sclerosis complex 2-tuberous sclerosis complex 1 pathway) [Campioni 2010]; malfunction (the loss of HTRA activity is correlated with severe diseases, including arthritis, cancer, familial ischemic cerebral smallvessel disease and age-related macular degeneration, as well as Parkinsons disease and Alzheimers disease) [Clausen 2011]; physiological function (isoform HTRA1 regulates cell proliferation by sequestering or proteolysing transforming growth factor-beta and bone morphogenetic protein, proteins of the transforming growth factor family, and IGF-binding protein 5 in the extracellular matrix. Isoform HTRA2 affects quality control in the intermembrane space of mitochondria. HTRA1 and HTRA2 are implicated in tumor suppression and in the control of proliferation, migration and neurodegeneration. Isoform HTRA3 is implicated in pregnancy, and endometrial and ovarian cancers55) [Clausen 2011]
Function in Homo sapiens: physiological function (siRNA-mediated knockdown of HtrA1 and a specific HtrA1 inhibitor reduce apolipoprotein-E 25-kDa fragment formation by 41 and 86%, respectively. HtrA1 regulates reduce apolipoprotein-E 25-kDa fragment formation under physiological conditions) [Sanz Munoz 2018]; physiological function (HTRA1 degrades amyloid fibrils in an ATP-independent manner. HTRA1 solubilizes protein fibrils and disintegrates the fibrillar core structure. The proteolytic mechanism of HTRA1 toward fibrils is initiated along the entire length of amyloid fibrils, comprises disintegration of tightly packed regions, which is enhanced by the binding of specific sequences by the C-terminal PDZ domain, and ultimately results in the efficient proteolytic removal of amyloid fibrils. Deletion of the PDZ domain severely impairs the destabilization of tau fibrils in vitro and in cultured cells) [Poepsel 2015]
Expression in Homo sapiens: down-regulated (HtrA1 mRNA and protein levels are significantly decreased in endometrial cancer compared to normal tissues) [Narkiewicz 2009]; up-regulated (in response to loss of anchorage, HtrA1 expression is upregulated in SKOV-3 cells, resulting in autocatalytic activation. Expression of HtrA1 is upregulated during anoikis) [He 2010]; up-regulated (HTRA1 mRNA levels are 3fold higher in primary RPE cells homozygous for the HTRA1 promoter risk allele (rs11200638 -512 G>A), than in RPE cells with the wild type allele. This translates into a 2fold increase in HTRA1 secretion by RPE cells with the risk genotype) [An 2010]; up-regulated (HtrA1 levels are highly elevated (about 7.8fold) in osteoarthritic cartilage) [Chamberland 2009]; up-regulated (HTRA1 expression is upregulated in osteoarthritic joints, HTRA1 mRNA is increased by transforming growth factor-beta treatment (1 ng/ml for 24 h) in human primary chondrocytes) [Urano 2010]; up-regulated (HTRA1 expression is increased in the pathogenesis of age-related macular degeneration) [Yang 2010]; down-regulated (HtrA3 expression is reduced or completely lost in over 50% of lung cancer cell lines and primary lung tumors from heavy smokers. An increased frequency of methylation within the first exon of HtrA3 corresponds to a loss of HtrA3 expression, particularly in tumors from smokers. 4-(methylnitrosamino)-I-(3-pyridyl)-1-butanone results in HtrA3 downregulation with a corresponding increase in methylation. HtrA3 expression is reduced after 15 days of 4-(methylnitrosamino)-1-(3-pyridyl)-1-butanone treatment (0.01 mM)) [Beleford 2010]; up-regulated (treatment of HtrA3-deficient cell lines with 5-aza-2-deoxycytidine results in a dose-dependent increase in HtrA3 transcription. HtrA3 expression is induced by the histone deacetylase inhibitor LBH589) [Beleford 2010]; up-regulated (the activity of isoform HTRA2 is stimulated by phosphorylation downstream of PTEN-induced putative kinase 1 and the p38 stress kinase pathway) [Clausen 2011]; up-regulated (isoform HTRA1 mRNA and HTRA1 activity are up-regulated in response to elevated tau concentrations) [Tennstaedt 2012]

References:
[Swamy 1983] Swamy, K.H.; Chung, C.H.; Goldberg, A.L. Isolation and characterization of protease do from Escherichia coli, a large serine protease containing multiple subunits (1983), Arch. Biochem. Biophys., 224, 543-554.
[Skorko-Glonek 2003] Skorko-Glonek, J.; Zurawa, D.; Tanfani, F.; Scire, A.; Wawrzynow, A.; Narkiewicz, J.; Bertoli, E.; Lipinska, B. The N-terminal region of HtrA heat shock protease from Escherichia coli is essential for stabilization of HtrA primary structure and maintaining of its oligomeric structure (2003), Biochim. Biophys. Acta, 1649, 171-182.
[Cavard 1995] Cavard, D. Role of DegP protease on levels of various forms of colicin A lysis protein (1995), FEMS Microbiol. Lett., 125, 173-178.
[Skorko-Glonek 1995a] Skorko-Glonek, J.; Wawrzynow, A.; Krzewski, K.; Kurpierz, K.; Lipinska, B. Site-directed mutagenesis of the HtrA (DegP) serine protease, whose proteolytic activity is indispensable for Escherichia coli survival at elevated temperatures (1995), Gene, 163, 47-52.
[Strauch 1989] Strauch, K.L.; Johnson, K.; Beckwith, J. Characterization of degP, a gene required for proteolysis in the cell envelope and essential for growth of Escherichia coli at high temperature (1989), J. Bacteriol., 171, 2689-2696.
[Lipinska 1990] Lipinska, B.; Zylicz, M.; Georgopoulos, C. The HtrA (DegP) protein, essential for Escherichia coli survival at high temperatures, is an endopeptidase (1990), J. Bacteriol., 172, 1791-1797.
[Kolmar 1996] Kolmar, H.; Waller, P.R.; Sauer, R.T. The DegP and DegQ periplasmic endoproteases of Escherichia coli: specificity for cleavage sites and substrate conformation (1996), J. Bacteriol., 178, 5925-5929.
[Jones 2002] Jones, C.H.; Dexter, P.; Evans, A.K.; Liu, C.; Hultgren, S.J.; Hruby, D.E. Escherichia coli DegP protease cleaves between paired hydrophobic residues in a natural substrate: the PapA pilin (2002), J. Bacteriol., 184, 5762-5771.
[Skorko-Glonek 1995b] Skorko-Glonek, J.; Krzewski, K.; Lipinska, B.; Bertoli, E.; Tanfani, F. Comparison of the structure of wild-type HtrA heat shock protease and mutant HtrA proteins. A Fourier transform infrared spectroscopic study (1995), J. Biol. Chem., 270, 11140-11146.
[Skorko-Glonek 1997] Skorko-Glonek, J.; Lipinska, B.; Krzewski, K.; Zolese, G.; Bertoli, E.; Tanfani, F. HtrA heat shock protease interacts with phospholipid membranes and undergoes conformational changes (1997), J. Biol. Chem., 272, 8974-8982.
[Kim 1999] Kim, K.I.; Park, S.C.; Kang, S.H.; Cheong, G.W.; Chung, C.H. Selective degradation of unfolded proteins by the self-compartmentalizing HtrA protease, a periplasmic heat shock protein in Escherichia coli (1999), J. Mol. Biol., 294, 1363-1374.
[Clausen 2002] Clausen, T.; Southan, C.; Ehrmann, M. The HtrA family of proteases: implications for protein composition and cell fate (2002), Mol. Cell, 10, 443-455.
[Laskowska 1996] Laskowska, E.; Kuczynska-Wisnik, D.; Skorko-Glonek, J.; Taylor, A. Degradation by proteases Lon, Clp and HtrA, of Escherichia coli proteins aggregated in vivo by heat shock; HtrA protease action in vivo and in vitro (1996), Mol. Microbiol., 22, 555-571.
[Pallen 1997] Pallen, M.J.; Wren, B.W. The HtrA family of serine proteases (1997), Mol. Microbiol., 26, 209-221.
[Sassoon 1999] Sassoon, N.; Arie, J.P.; Betton, J.M. PDZ domains determine the native oligomeric structure of the DegP (HtrA) protease (1999), Mol. Microbiol., 33, 583-589.
[Krojer 2002] Krojer, T.; Garrido-Franco, M.; Huber, R.; Ehrmann, M.; Clausen, T. Crystal structure of DegP (HtrA) reveals a new protease-chaperone machine (2002), Nature, 416, 455-459.
[Day 2002] Day, C.L.; Hinds, M.G. HtrA-a renaissance protein (2002), Structure, 10, 737-739.
[Brøndsted 2005] Brøndsted, L.; Andersen, M.T.; Parker, M.; Jorgensen, K.; Ingmer, H. The HtrA protease of Campylobacter jejuni is required for heat and oxygen tolerance and for optimal interaction with human epithelial cells (2005), Appl. Environ. Microbiol., 71, 3205-3212.
[Seol 1991] Seol, J.H.; Woo, S.K.; Jung, E.M.; Yoo, S.J.; Lee, C.S.; Kim, K.J.; Tanaka, K.; Ichihara, A.; Ha, D.B.; Chung, C.H. Protease Do is essential for survival of Escherichia coli at high temperatures: its identity with the htrA gene product (1991), Biochem. Biophys. Res. Commun., 176, 730-736.
[Zhang 2004] Zhang, X.; Chang, Z Temperature dependent protease activity and structural properties of human HtrA2 protease (2004), Biochemistry (Moscow), 69, 687-692.
[Forns 2005] Forns, N.; Juarez, A.; Madrid, C. Osmoregulation of the HtrA (DegP) protease of Escherichia coli: An Hha–H-NS complex represses HtrA expression at low osmolarity (2005), FEMS Microbiol. Lett., 251, 75-80.
[Sebert 2005] Sebert, M.E.; Patel, K.P.; Plotnick, M.; Weiser, J.N. Pneumococcal HtrA protease mediates inhibition of competence by the CiaRH two-component signaling system (2005), J. Bacteriol., 187, 3969-3979.
[Gupta 2004] Gupta, S.; Singh, R.; Datta, P.; Zhang, Z.; Orr, C.; Lu, Z.; Dubois, G.; Zervos, A.S.; Meisler, M.H.; Srinivasula, S.M.; Fernandes-Alnemri, T.; Alnemri, E.S. The C-terminal tail of presenelin regulates Omi/HtrA2 protease activity (2004), J. Biol. Chem., 279, 45844-45854.
[De Luca 2004] De Luca, A.; De Falco, M.; Fedele, V.; Cobellis, L.; Mastrogiacomo, A.; Laforgia, V.; Tuduce, I.L.; Campioni, M.; Giraldi, D.; Paggi, M.G.; Baldi, A. The serine protease HtrA1 is upregulated in the human placenta during pregnancy (2004), J. Histochem. Cytochem., 52, 885-892.
[Meltzer 2008] Meltzer, M.; Hasenbein, S.; Hauske, P.; Kucz, N.; Merdanovic, M.; Grau, S.; Beil, A.; Jones, D.; Krojer, T.; Clausen, T.; Ehrmann, M.; Kaiser, M. Allosteric activation of HtrA protease DegP by stress signals during bacterial protein quality control (2008), Angew. Chem. Int. Ed. Engl., 47, 1332-1334.
[Grau 2006] Grau, S.; Richards, P.J.; Kerr, B.; Hughes, C.; Caterson, B.; Williams, A.S.; Junker, U.; Jones, S.A.; Clausen, T.; Ehrmann, M. The role of human HtrA1 in arthritic disease (2006), J. Biol. Chem., 281, 6124-6129.
[Chien 2006] Chien, J.; Aletti, G.; Baldi, A.; Catalano, V.; Muretto, P.; Keeney, G.L.; Kalli, K.R.; Staub, J.; Ehrmann, M.; Cliby, W.A.; Lee, Y.K.; Bible, K.C.; Hartmann, L.C.; Kaufmann, S.H.; Shridhar, V. Serine protease HtrA1 modulates chemotherapy-induced cytotoxicity (2006), J. Clin. Invest., 116, 1994-2004.
[Gilicze 2007] Gilicze, A.; Kohalmi, B.; Pocza, P.; Keszei, M.; Jaeger, J.; Gorbe, E.; Papp, Z.; Toth, S.; Falus, A.; Wiener, Z. HtrA1 is a novel mast cell serine protease of mice and men (2007), Mol. Immunol., 44, 2961-2968.
[Skorko-Glonek 2008] Skorko-Glonek, J.; Sobiecka-Szkatula, A.; Narkiewicz, J.; Lipinska, B. The proteolytic activity of the HtrA (DegP) protein from Escherichia coli at low temperatures (2008), Microbiology, 154, 3649-3658.
[Krojer 2008] Krojer, T.; Sawa, J.; Schaefer, E.; Saibil, H.R.; Ehrmann, M.; Clausen, T. Structural basis for the regulated protease and chaperone function of DegP (2008), Nature, 453, 885-890.
[Jiang 2008] Jiang, J.; Zhang, X.; Chen, Y.; Wu, Y.; Zhou, Z.H.; Chang, Z.; Sui, S.F. Activation of DegP chaperone-protease via formation of large cage-like oligomers upon binding to substrate proteins (2008), Proc. Natl. Acad. Sci. USA, 105, 11939-11944.
[Balakrishnan 2009] Balakrishnan, M.P.; Cilenti, L.; Mashak, Z.; Popat, P.; Alnemri, E.S.; Zervos, A.S. THAP5 is a human cardiac-specific inhibitor of cell cycle that is cleaved by the proapoptotic Omi/HtrA2 protease during cell death (2009), Am. J. Physiol. Heart Circ. Physiol., 297, H643-H653.
[Narkiewicz 2009] Narkiewicz, J.; Lapinska-Szumczyk, S.; Zurawa-Janicka, D.; Skorko-Glonek, J.; Emerich, J.; Lipinska, B. Expression of human HtrA1, HtrA2, HtrA3 and TGF-beta1 genes in primary endometrial cancer (2009), Oncol. Rep., 21, 1529-1537.
[Losonczy 2011] Losonczy, G.; Fekete, A.; Voko, Z.; Takacs, L.; Kaldi, I.; Ajzner, E.; Kasza, M.; Vajas, A.; Berta, A.; Balogh, I. Analysis of complement factor H Y402H, LOC387715, HTRA1 polymorphisms and ApoE alleles with susceptibility to age-related macular degeneration in Hungarian patients (2011), Acta Ophthalmol., 89, 255-262.
[Andreoli 2009] Andreoli, M.T.; Morrison, M.A.; Kim, B.J.; Chen, L.; Adams, S.M.; Miller, J.W.; DeAngelis, M.M.; Kim, I.K. Comprehensive analysis of complement factor H and LOC387715/ARMS2/HTRA1 variants with respect to phenotype in advanced age-related macular degeneration (2009), Am. J. Ophthalmol., 148, 869-874.
[Tang 2009] Tang, N.P.; Zhou, B.; Wang, B.; Yu, R.B. HTRA1 promoter polymorphism and risk of age-related macular degeneration: a meta-analysis (2009), Ann. Epidemiol., 19, 740-745.
[Sobiecka-Szkatula 2010] Sobiecka-Szkatula, A.; Gieldon, A.; Scire, A.; Tanfani, F.; Figaj, D.; Koper, T.; Ciarkowski, J.; Lipinska, B.; Skorko-Glonek, J. The role of the L2 loop in the regulation and maintaining the proteolytic activity of HtrA (DegP) protein from Escherichia coli (2010), Arch. Biochem. Biophys., 500, 123-130.
[Sobiecka-Szkatula 2009] Sobiecka-Szkatula, A.; Polit, A.; Scire, A.; Gieldon, A.; Tanfani, F.; Szkarlat, Z.; Ciarkowski, J.; Zurawa-Janicka, D.; Skorko-Glonek, J.; Lipinska, B. Temperature-induced conformational changes within the regulatory loops L1-L2-LA of the HtrA heat-shock protease from Escherichia coli (2009), Biochim. Biophys. Acta, 1794, 1573-1582.
[Hauske 2009] Hauske, P.; Meltzer, M.; Ottmann, C.; Krojer, T.; Clausen, T.; Ehrmann, M.; Kaiser, M. Selectivity profiling of DegP substrates and inhibitors (2009), Bioorg. Med. Chem., 17, 2920-2924.
[He 2010] He, X.; Ota, T.; Liu, P.; Su, C.; Chien, J.; Shridhar, V. Downregulation of HtrA1 promotes resistance to anoikis and peritoneal dissemination of ovarian cancer cells (2010), Cancer Res., 70, 3109-3118.
[Ono 2009] Ono, K.; Kutsukake, K.; Abo, T. Suppression by enhanced RpoE activity of the temperature-sensitive phenotype of a degP ssrA double mutant in Escherichia coli (2009), Genes Genet. Syst., 84, 15-24.
[An 2010] An, E.; Sen, S.; Park, S.K.; Gordish-Dressman, H.; Hathout, Y. Identification of novel substrates for the serine protease HTRA1 in the human RPE secretome (2010), Invest. Ophthalmol. Vis. Sci., 51, 3379-3386.
[Chamberland 2009] Chamberland, A.; Wang, E.; Jones, A.R.; Collins-Racie, L.A.; LaVallie, E.R.; Huang, Y.; Liu, L.; Morris, E.A.; Flannery, C.R.; Yang, Z. Identification of a novel HtrA1-susceptible cleavage site in human aggrecan: evidence for the involvement of HtrA1 in aggrecan proteolysis in vivo (2009), J. Biol. Chem., 284, 27352-27359.
[Urano 2010] Urano, T.; Narusawa, K.; Kobayashi, S.; Shiraki, M.; Horie-Inoue, K.; Sasaki, N.; Hosoi, T.; Ouchi, Y.; Nakamura, T.; Inoue, S. Association of HTRA1 promoter polymorphism with spinal disc degeneration in Japanese women (2010), J. Bone Miner. Metab., 28, 220-226.
[Chien 2009a] Chien, J.; He, X.; Shridhar, V. Identification of tubulins as substrates of serine protease HtrA1 by mixture-based oriented peptide library screening (2009), J. Cell. Biochem., 107, 253-263.
[Huston 2010] Huston, W.M.; Armitage, C.W.; Lawrence, A.; Gloeckl, S.; Bell, S.J.; Debattista, J.; Allan, J.A.; Timms, P.; Timms, P. HtrA, RseP, and Tsp proteins do not elicit a pathology-related serum IgG response during sexually transmitted infection with Chlamydia trachomatis (2010), J. Reprod. Immunol., 85, 168-171.
[Chien 2009b] Chien, J.; Ota, T.; Aletti, G.; Shridhar, R.; Boccellino, M.; Quagliuolo, L.; Baldi, A.; Shridhar, V. Serine protease HtrA1 associates with microtubules and inhibits cell migration (2009), Mol. Cell. Biol., 29, 4177-4187.
[Yang 2010] Yang, Z.; Tong, Z.; Chen, Y.; Zeng, J.; Lu, F.; Sun, X.; Zhao, C.; Wang, K.; Davey, L.; Chen, H.; London, N.; Muramatsu, D.; Salasar, F.; Carmona, R.; Kasuga, D.; Wang, X.; Bedell, M.; Dixie, M.; Zhao, P.; Yang, R.; Gibbs, D.; Liu, X.; Li, Y.; Li, C.; Li, Y.; Campochiaro, B.; Constantine, R.; Zack, D.J.; Campochirao, P.; Yinbin, F.; Li, D.Y.; Katsanis, N.; Zhang, K. Genetic and functional dissection of HTRA1 and LOC387715 in age-related macular degeneration (2010), PLoS Genet., 6, e1000836.
[Shen 2009] Shen, Q.T.; Bai, X.C.; Chang, L.F.; Wu, Y.; Wang, H.W.; Sui, S.F. Bowl-shaped oligomeric structures on membranes as DegP’s new functional forms in protein quality control (2009), Proc. Natl. Acad. Sci. USA, 106, 4858-4863.
[Meltzer 2009] Meltzer, M.; Hasenbein, S.; Mamant, N.; Merdanovic, M.; Poepsel, S.; Hauske, P.; Kaiser, M.; Huber, R.; Krojer, T.; Clausen, T.; Ehrmann, M. Structure, function and regulation of the conserved serine proteases DegP and DegS of Escherichia coli (2009), Res. Microbiol., 160, 660-666.
[Beleford 2010] Beleford, D.; Liu, Z.; Rattan, R.; Quagliuolo, L.; Boccellino, M.; Baldi, A.; Maguire, J.; Staub, J.; Molina, J.; Shridhar, V. Methylation induced gene silencing of HtrA3 in smoking-related lung cancer (2010), Clin. Cancer Res., 16, 398-409.
[Shiga 2011] Shiga, A.; Nozaki, H.; Yokoseki, A.; Nihonmatsu, M.; Kawata, H.; Kato, T.; Koyama, A.; Arima, K.; Ikeda, M.; Katada, S.; Toyoshima, Y.; Takahashi, H.; Tanaka, A.; Nakano, I.; Ikeuchi, T.; Nishizawa, M.; Onodera, O. Cerebral small-vessel disease protein HTRA1 controls the amount of TGF-beta1 via cleavage of proTGF-beta1 (2011), Hum. Mol. Genet., 20, 1800-1810.
[Campioni 2010] Campioni, M.; Severino, A.; Manente, L.; Tuduce, I.L.; Toldo, S.; Caraglia, M.; Crispi, S.; Ehrmann, M.; He, X.; Maguire, J.; De Falco, M.; De Luca, A.; Shridhar, V.; Baldi, A. The serine protease HtrA1 specifically interacts and degrades the tuberous sclerosis complex 2 protein (2010), Mol. Cancer Res., 8, 1248-1260.
[Clausen 2011] Clausen, T.; Kaiser, M.; Huber, R.; Ehrmann, M. HTRA proteases: regulated proteolysis in protein quality control (2011), Nat. Rev. Mol. Cell Biol., 12, 152-162.
[Iwanczyk 2011] Iwanczyk, J.; Leong, V.; Ortega, J. Factors defining the functional oligomeric state of Escherichia coli DegP protease (2011), PLoS ONE, 6, e18944.
[Tennstaedt 2012] Tennstaedt, A.; Poepsel, S.; Truebestein, L.; Hauske, P.; Brockmann, A.; Schmidt, N.; Irle, I.; Sacca, B.; Niemeyer, C.M.; Brandt, R.; Ksiezak-Reding, H.; Tirniceriu, A.L.; Egensperger, R.; Baldi, A.; Dehmelt, L.; Kaiser, M.; Huber, R.; Clausen, T.; Ehrmann, M. Human high temperature requirement serine protease A1 (HTRA1) degrades tau protein aggregates (2012), J. Biol. Chem., 287, 20931-20941.
[Figaj 2014] Figaj, D.; Gieldon, A.; Polit, A.; Sobiecka-Szkatula, A.; Koper, T.; Denkiewicz, M.; Banecki, B.; Lesner, A.; Ciarkowski, J.; Lipinska, B.; Skorko-Glonek, J. The LA loop as an important regulatory element of the HtrA (DegP) protease from Escherichia coli: structural and functional studies (2014), J. Biol. Chem., 289, 15880-15893.
[deRegt 2015] deRegt, A.; Kim, S.; Sohn, J.; Grant, R.; Baker, T.; Sauer, R. A conserved activation cluster is required for allosteric communication in HtrA-family proteases (2015), Structure, 23, 517-526.
[Kummari 2019] Kummari, R.; Dutta, S.; Chaganti, L.K.; Bose, K. Discerning the mechanism of action of HtrA4 a serine protease implicated in the cell death pathway (2019), Biochem. J., 476, 1445-1463 .
[Sanz Munoz 2018] Sanz Munoz, S.; Li, H.; Ruberu, K.; Chu, Q.; Saghatelian, A.; Ooi, L.; Garner, B. The serine protease HtrA1 contributes to the formation of an extracellular 25-kDa apolipoprotein E fragment that stimulates neuritogenesis (2018), J. Biol. Chem., 293, 4071-4084 .
[Sun 2018] Sun, M.L.; Sun, L.M.; Wang, Y.Q. Peptide selectivity between the PDZ domains of human pregnancy-related serine proteases (HtrA1, HtrA2, HtrA3, and HtrA4) can be reshaped by different halogen probes (2018), J. Mol. Recognit., 31, e2698 .
[Poepsel 2015] Poepsel, S.; Sprengel, A.; Sacca, B.; Kaschani, F.; Kaiser, M.; Gatsogiannis, C.; Raunser, S.; Clausen, T.; Ehrmann, M. Determinants of amyloid fibril degradation by the PDZ protease HTRA1 (2015), Nat. Chem. Biol., 11, 862-869 .